PRT6 regulation of germination and seedling establishment
Genetic interactions between ABA signalling and the Arg/N-end rule pathway during Arabidopsis seedling establishment. Hongtao Zhang, et al. Sci Rep. 2018;8:15192. PMC6185960, F8

PRT6 regulation of germination and seedling establishment. Model depicting regulation by PRT6 of different processes identified or confirmed in this study. (A) In wild type plants, PRT6 promotes germination by mediating proteasomal degradation of ERFVII transcription factors, which repress germination when stabilised. Germination of prt6 seeds is hypersensitive to inhibition by ABA, a phenotype that requires the action of ABI3, ABI4 and ABI5 transcription factors. PRT6 and ERFVIIs play several roles in seedling establishment: ERFVII stabilisation in the absence of PRT6 function leads to an accumulation of oil bodies in endosperm and hypocotyls, indicative of a role for PRT6 in reserve mobilisation. Previously, ERFVIIs have been shown to repress photomorphogenesis in prt6 seedlings, which have a slow greening phenotype. Neither of the establishment functions of PRT6 appears to involve ABA INSENSITIVE (ABI) loci, although ABI4 is known to repress photosynthetic gene expression and the current study demonstrated that ABI4 transcripts are up-regulated in etiolated prt6 seedlings, in an ERFVII-dependent manner. (B) Establishment of prt6 seedlings is hypersensitive to exogenous sucrose, an effect that requires ERFVII and ABI action.

Possible Homo sapiens genes, matched automatically to the figure's text: ABI3
